MNXR101673: menadione synthase

Reaction: 3 H(+) + 1,4-dihydroxy-2-naphthoate + 2 NADPH = menadione + 2 NADP(+) + 2 H2O
Mass and charge balanced.
Compounds:
- H(+) (MNXM1; mnx:PROTON), H, charge 1, SMILES [H+]
- 1,4-dihydroxy-2-naphthoate (MNXM552; chebi:11173), C11H7O4, charge -1, SMILES O=C([O-])C1=C(O)C2=C(C=CC=C2)C(O)=C1
- NADPH (MNXM738702; chebi:57783), C21H26N7O17P3, charge -4, SMILES NC(=O)C1=CN([C@@H]2O[C@H](COP(=O)([O-])OP(=O)([O-])OC[C@H]3O[C@@H](N4C=NC5=C4N=CN=C5N)[C@H](OP(=O)([O-])[O-])[C@@H]3O)[C@@H](O)[C@H]2O)C=CC1
- menadione (MNXM2397; chebi:28869), C11H8O2, charge 0, SMILES CC1=CC(=O)C2=CC=CC=C2C1=O
- NADP(+) (MNXM5; chebi:58349), C21H25N7O17P3, charge -3, SMILES NC(=O)C1=CC=C[N+]([C@@H]2O[C@H](COP(=O)([O-])OP(=O)([O-])OC[C@H]3O[C@@H](N4C=NC5=C4N=CN=C5N)[C@H](OP(=O)([O-])[O-])[C@@H]3O)[C@@H](O)[C@H]2O)=C1
- H2O (WATER; mnx:WATER), H2O, charge 0, SMILES [H]O[H]

The same reaction in each source database:
- BiGG MNDNS1: 2 H2O H2O + 2 Nicotinamide adenine dinucleotide phosphate + Menadione = 1,4-Dihydroxy-2-naphthoate + 3 H+ + 2 Nicotinamide adenine dinucleotide phosphate - reduced
- ModelSEED rxn10848 (menadione synthase; MNDNS1): 2 NADPH + 3 H+ + 1-4-Dihydroxy-2-naphthoate = 2 H2O + 2 NADP + Menadione
